Pathway figure: Single-cell SNP analyses and interpretations based on RNA-Seq data for colon cancer research
Paper: Single-cell SNP analyses and interpretations based on RNA-Seq data for colon cancer research. Jiahuan Chen, et al. Sci Rep. 2016;6:34420. PMC5039670, Figure 3
Automatic matches of the figure's words to Homo sapiens gene names (unchecked): BAMBI, SMAD5, SMAD4, IFNG, SMAD6, SMAD7, RBX1, THBS1, SMURF2, SMURF1, SKP1, SMAD2, SMAD3, E2F4, SP1, DAXX, RHOA, ROCK1, FST, PITX2, NODAL

Caption: The TGF-β signaling pathway and its gene interactions and mutations were displayed. The light green boxes represented SNP-free genes, and the yellow boxes represented genes harboring SNPs. For genes shown in two colors, the ratio of the yellow area indicated the sample ratio of mutations for this gene.
